Organism: Homo sapiens
Category: Metabolite Pathway / Drug Action

Summary:
Valaciclovir (valacyclovir), also known as the brand name Valtrex, is an guanine nucleoside antiviral used to treat herpes exacerbations. Valaciclovir is the L-valine ester of aciclovir. Valacyclovir is rapidly and almost completely converted in man to aciclovir and valine, likely by the enzyme valacyclovir hydrolase. Aciclovir is transported from the liver into the blood via a drug transporter, then into the effected cells. Acyclovir is a guanosine analog used to treat herpes simplex, varicella zoster, herpes zoster, herpes labialis, and acute herpetic keratitis. Acyclovir is becomes acyclovir monophosphate due to the action of viral thymidine kinase.5 Acyclovir monophosphate is converted to the diphosphate form by guanylate kinase.1 Acyclovir diphosphate is converted to acyclovir triphosphate by nucleoside diphosphate kinase, pyruvate kinase, creatine kinase, phosphoglycerate kinase, succinyl-CoA synthetase, phosphoenolpyruvate carboxykinase and adenylosuccinate synthetase. Acyclovir triphosphate inhibits the activity of DNA polymerase by competing with its substrate dGTP. Acyclovir triphosphate also gets incorporated into viral DNA, but since it lacks the 3'-OH group which is needed to form the 5′ to 3′ phosphodiester linkage essential for DNA chain elongation, this causes DNA chain termination, preventing the growth of viral DNA. Less Viral DNA is transported into the nucleus, therefore, less viral DNA is integrated into the host DNA. Less viral proteins produced, fewer viruses can form.

Proteins:
Solute carrier family 22 member 8 (SLC22A8, Q8TCC7); Thymidine kinase, cytosolic (TK1, P04183); Guanylate kinase (GUK1, Q16774); Nucleoside diphosphate kinase A (NME1, P15531)

Compounds and other labels in the diagram:
Aciclovir; diphosphate; L-Valine; Magnesium; Phosphate; Triphosphate; Valaciclovir

References:
PMID 8669888, PMID 9118821, PMID 27281742, PMID 27281837, PMID 16982796, PMID 9892653, PMID 2653790, PMID 2828440, PMID 7159465, PMID 6549046, PMID 3301530, PMID 14702039, PMID 8647247, PMID 8663313, PMID 2509941, PMID 1851158

Pathway: Valacyclovir Action Pathway (SMP0125888, PW127460)